Sufu (MGI:MGI:1345643)
Organism: Mus musculus
Type: Gene Ontology causal activity model

Annotated activities:
- Sufu has beta-catenin binding [PMID 11477086]
- Sufu acts causally upstream of or within negative regulation of transcription by RNA polymerase II [PMID 10531011, PMID 10564661]
- Sufu acts causally upstream of or within coronary vasculature development [PMID 25807483]
- Sufu acts causally upstream of or within negative regulation of smoothened signaling pathway [PMID 10531011, PMID 16459298]
- Sufu acts causally upstream of or within smoothened signaling pathway (part of spinal cord motor neuron cell fate specification; occurs in neural tube; occurs in motor neuron) [PMID 19684112]
- Sufu acts causally upstream of or within neural tube closure [PMID 16155214]
- Sufu acts causally upstream of or within negative regulation of smoothened signaling pathway (occurs in fibroblast) [PMID 18488998]
- Sufu acts causally upstream of or within aorta development [PMID 25807483]
- Sufu acts causally upstream of or within skin development (results in development of epidermis) [PMID 16459298]
- Sufu acts causally upstream of or within spinal cord dorsal/ventral patterning [PMID 16459298]
- Sufu acts causally upstream of or within smoothened signaling pathway (part of ventral spinal cord interneuron specification; occurs in neural tube; occurs in interneuron) [PMID 19684112]
- Sufu acts causally upstream of or within determination of left/right symmetry [PMID 16155214]
- Sufu acts causally upstream of or within ventricular septum development [PMID 25807483]
- Sufu acts causally upstream of or within negative regulation of ubiquitin-dependent protein catabolic process [PMID 19684112]
- Sufu acts causally upstream of or within heart looping [PMID 16155214]
- Sufu acts causally upstream of or within negative regulation of smoothened signaling pathway (part of dorsal/ventral neural tube patterning; occurs in neural tube) [PMID 19684112]
- Sufu has protein binding [PMID 10531011, PMID 11252182]
- Sufu has protein binding; input Gli1 [PMID 10531011, PMID 10920228]
- Sufu has protein binding; input Gli2 [PMID 10531011, PMID 19286674]
- Sufu has protein binding; input Gli3 [PMID 10920228]
- Sufu has protein sequestering activity; causally upstream of or within maintenance of protein localization in organelle; input Gli1; input Gli2; occurs in cytoplasm [PMID 16316410]
- Sufu has transcription factor binding [PMID 10564661]
Other statements:
- Sufu (acts upstream of, negative effect smoothened signaling pathway) [PMID 29487109]
- Sufu (located in cilium (part of fibroblast)) [PMID 19684112]
- Sufu (located in cilium) [PMID 16254602]
- Sufu (located in cytoplasm) [PMID 10531011]
- Sufu (located in cytoplasm) [PMID 10564661]
- Sufu (located in cytoplasm) [PMID 16316410]
- Sufu (located in nucleus) [PMID 16254602]